Data on one enzyme class from the literature (BRENDA)

Steffan, N.; Grundmann, A.; Yin, W.B.; Kremer, A.; Li, S.M. Indole prenyltransferases from fungi: a new enzyme group with high potential for the production of prenylated indole derivatives (2009), Curr. Med. Chem., 16, 218-231.
Organisms: Aspergillus fumigatus
Cloning: expressed in Escherichia coli and Saccharomyces cerevisiae

Grundmann, A.; Kuznetsova, T.; Afiyatullov, S.Sh.; Li, S.M. FtmPT2, an N-prenyltransferase from Aspergillus fumigatus, catalyses the last step in the biosynthesis of fumitremorgin B (2008), ChemBioChem, 9, 2059-2063.
Organisms: Aspergillus fumigatus
Natural substrates and products: dimethylallyl diphosphate + 12alpha,13alpha-dihydroxyfumitremorgin C -> diphosphate + fumitremorgin B (the enzyme is involved in the biosynthetic pathways of several indole alkaloids such as fumitremorgins and verruculogen)
Substrates and products: dimethylallyl diphosphate + 12alpha,13alpha-dihydroxyfumitremorgin C -> diphosphate + fumitremorgin B (the enzyme is specific for dimethylallyl diphosphate as prenyl donor, no activity with geranyl diphosphate. Relatively high specificity towards the aromatic substrate, it is extremely regiospecific); dimethylallyl diphosphate + fumitremorgin C -> ? (relative activity of 10% compared to 12,13-dihydroxyfumitremorgin C); no activity with brevianamide F, tryprostatin A or B
Metals and ions: product formation is independent of the presence of metal ions. Even in the presence of EDTA no loss of enzyme activity is not detected
KM: 0.096 mM for 12alpha,13alpha-dihydroxyfumitremorgin C (37°C, pH not specified in the publication); 0.186 mM for dimethylallyl diphosphate (37°C, pH not specified in the publication)
kcat: 0.03 s-1 for dimethylallyl diphosphate (37°C, pH not specified in the publication); 0.03 s-1 for 12alpha,13alpha-dihydroxyfumitremorgin C (37°C, pH not specified in the publication)
Subunits: homodimer (2 * 50100, SDS-PAGE)
Molecular weight: 50100 Da (2 * 50100, SDS-PAGE)
Temperature optimum: 37 °C (assay at)
Cloning: expression in Saccharomyces cerevisiae

Enzyme: EC 2.5.1.110: 12alpha,13alpha-dihydroxyfumitremorgin C prenyltransferase.
Synonyms: ftmH, FtmPT2, ftmPTS
BRENDA pathways: fumitremorgin biosynthesis
MetaCyc pathways: fumitremorgin A biosynthesis
Steffan 2009, Names used: ftmPTS
Grundmann 2008, Protein: ftmH (B9WZX7)
Grundmann 2008, Names used: ftmH; FtmPT2